Ortholog: salicylate synthetase
KEGG ortholog K04781
Symbol: mbtI, irp9, ybtS
EC: 5.4.4.2, 4.2.99.21

Reactions catalysed
Isochorismate <=> Salicylate + Pyruvate (R06602)

Pathways
Biosynthesis of siderophore group nonribosomal peptides (map01053)
Biosynthesis of secondary metabolites (map01110)

Functional classification
Enzymes > 4. Lyases > 4.2  Carbon-oxygen lyases > 4.2.99  Other carbon-oxygen lyases > 4.2.99.21  isochorismate lyase
Enzymes > 5. Isomerases > 5.4  Intramolecular transferases > 5.4.4  Transferring hydroxy groups > 5.4.4.2  isochorismate synthase

Genes in model organisms
Mycobacterium tuberculosis H37Rv: mbtI

Cross-references
COG: COG0147
GO: 0008909

References
Harrison AJ et al. The structure of MbtI from Mycobacterium tuberculosis, the first enzyme in the biosynthesis of the siderophore mycobactin, reveals it to be a salicylate synthase. J Bacteriol 188:6081-91 (2006) doi:10.1128/JB.00338-06
